Organism: Xenopus laevis
Source: iPTMnet
Note: the organism is that of the substrates

Substrates (phosphorylation sites) (1):
- bub1b.L (BUB1B, mitotic checkpoint serine/threonine kinase L homeolog): T605 (PRO); PMID 12163471, 17998400

Enzyme: PR:000029190
